Organism: Homo sapiens
Source: DisGeNet, disease

Members (3):
- SAMHD1, STING1, TREX1

Category: Chilblain lupus 1